# NXF2B
Organism: Homo sapiens

Complexes listed under this subunit:
- NXF2-NXT2 mRNA nuclear export factor complex: NXF2 x2, NXT2 x2 [ComplexPortal; PMID 14755292]
- nuclear RNA export factor complex: ATXN1, NXF2, NXF3 [Compleat; PMID 15615787, 11073998, 11545741]